Regulon: IscR regulon
Organism: Ralstonia pickettii 12J
Source: RegPrecise 3
Regulator type: Transcription factor
Regulation mode: repressor
Size: 9 genes in 1 operons
Method: comparative genomics reconstruction; positions are relative to the first gene's start codon
Biological process: Iron-sulfur cluster biogenesis
Effector: Iron-sulfur cluster redox state
Regulator family: Rrf2
Regulator locus tag: Rpic_0883
Regulog: IscR - Ralstonia

Regulated operons:
Operon iscR-iscS-iscU-iscA-RSc1022-hscB-hscA-fdx-yhfJ
  Sites: TTAGTTGACCGATTTTGTCGGGTTC at -66 (score 6.3); ATACTTGAGCAAAACGATCAGGTAT at -37 (score 6.5)
  iscR (Rpic_0883): Iron-sulfur cluster regulator IscR
  iscS (Rpic_0884): Cysteine desulfurase (EC 2.8.1.7), IscS subfamily
  iscU (Rpic_0885): Iron-sulfur cluster assembly scaffold protein IscU
  iscA (Rpic_0886): Iron binding protein IscA for iron-sulfur cluster assembly
  RSc1022 (Rpic_0887): hypothetical protein
  hscB (Rpic_0888): Chaperone protein HscB
  hscA (Rpic_0889): Chaperone protein HscA
  fdx (Rpic_0890): ferredoxin, 2Fe-2S type, ISC system
  yhfJ (Rpic_0891): putative Fe-S cluster assembly protein
